Undecaprenyl phosphate-alpha-4-amino-4-deoxy-L-arabinose arabinosyl transferase (arnT, b2257, UniProt P76473); also called 4-amino-4-deoxy-L-arabinose lipid A transferase, Polymyxin resistance protein pmrK, Undecaprenyl phosphate-alpha-L-Ara4N transferase

Organism: Escherichia coli K-12 MG1655
EC: 2.4.2.43
Location: Cell inner membrane; Multi-pass membrane protein
General function: Involved in transferase activity, transferring pentosyl groups
Specific function: Catalyzes the transfer of the L-Ara4N moiety of the glycolipid undecaprenyl phosphate-alpha-L-Ara4N to lipid A. The modified arabinose is attached to lipid A and is required for resistance to polymyxin and cationic antimicrobial peptides

Reactions:
Undecaprenyl phosphate alpha-L-Ara4N + Di[3-deoxy-D-manno-octulosonyl]-lipid IV(A) <=> alpha-Kdo-(2->4)-alpha-Kdo-(2->6)-[4-P-L-Ara4N]-lipid IVA + Di-trans,poly-cis-undecaprenyl phosphate
KDO2-Lipid A + 4-amino-4-deoxy-α-L-arabinopyranosyl ditrans,octacis-undecaprenyl phosphate => L-Ara4N-modified KDO2-Lipid A + Di-trans,poly-cis-undecaprenyl phosphate

Pathways:
Cationic antimicrobial peptide (CAMP) resistance (eco01503)

Metabolites:
(KDO)2-lipid A; 2,3,2'3'-Tetrakis(3-hydroxytetradecanoyl)-D-glucosaminyl-1,6-beta-D-glucosamine 1,4'-bisphosphate; 2,3,2'3'-Tetrakis(beta-hydroxymyristoyl)-D-glucosaminyl-1,6-beta-D-glucosamine 1,4'-bisphosphate; 4-Amino-4-deoxy-alpha-L-arabinopyranosyl di-trans,octa-cis-undecaprenyl phosphate; 4-Amino-4-deoxy-L-arabinose; 4-Amino-4-deoxy-L-arabinose modified core oligosaccharide lipid A; Di-trans,poly-cis-undecaprenyl phosphate; KDO(2)-lipid IV(A); KDO2-Lipid A; L-Ara4N-modified KDO2-Lipid A; lipid II(A); Lipid IIA; Undecaprenyl phosphate; undecaprenyl phosphate-4-amino-4-deoxy-L-arabinose

Gene Ontology:
Component: cell part; membrane
Function: catalytic activity; mannosyltransferase activity; transferase activity; transferase activity, transferring glycosyl groups; transferase activity, transferring hexosyl groups
Process: macromolecule metabolic process; macromolecule modification; metabolic process; protein amino acid glycosylation; protein amino acid O-linked glycosylation; protein modification process

References:
PMID 9278503, PMID 15919996, PMID 16738553, PMID 11535604